Organism: Homo sapiens
Category: Metabolite Pathway / Drug Action

Description:
Telmisartan (also named Micardis) is an antagonist of angiotensin II receptor blockers (ARBs). Telmisartan competes with angiotensin II to bind type-1 angiotensin II receptor (AT1) in many tissues (e.g. vascular smooth muscle, the adrenal glands, etc.) to prevent increasing sodium, water reabsorption and peripheral resistance (that will lead to increasing blood pressure) via aldosterone secretion that is caused by angiotensin II. Therefore, action of telmisartan binding to AT1 will result in decreasing blood pressure. For more information on the effects of aldosterone on electrolyte and water excretion, refer to the description of the \spironolactone\:http://pathman.smpdb.ca/pathways/SMP00134/pathway or \triamterene\:http://pathman.smpdb.ca/pathways/SMP00132/pathway pathway, which describes the mechanism of direct aldosterone antagonists. Telmisartan is an effective agent for reducing blood pressure and may be used to treat essential hypertension and heart failure.

Proteins:
Gβ (GNB1, P62873); Angiotensinogen (AGT, P01019); Angiotensin-converting enzyme (ACE, P12821); Renin (REN, P00797); Guanine nucleotide-binding protein G(q) subunit alpha (GNAQ, P50148); Gγ (GNG2, P59768); Type-1 angiotensin II receptor (AGTR1, P30556)

Metabolites:
Angiotensin I; Angiotensin II; Guanosine diphosphate; Telmisartan

Reactions:
1. Transport: Angiotensin-converting enzyme (ACE) => Angiotensin-converting enzyme (ACE)
2. Transport: Angiotensinogen (AGT) => Angiotensinogen (AGT)
3. Angiotensinogen (AGT) => Unknown + Angiotensin I; enzyme: Renin (REN); EC 3.4.23.15
4. Angiotensin I => Angiotensin II; enzyme: Angiotensin-converting enzyme (ACE)
5. Transport: Renin (REN) => Renin (REN)

Regulation:
Inhibition (-): Type-1 angiotensin II receptor (AGTR1) [Cell Membrane]; Telmisartan inhibition of Type-1 angiotensin II receptor; Telmisartan [Cell Membrane]
Angiotensin II activates (+) [Gαq:Guanosine diphosphate:Gβγ:Type-1 angiotensin II receptor]

Linked pathways:
Telmisartan inhibition of Type-1 angiotensin II receptor

References:
PMID 1378723, PMID 1543512, PMID 1567413, PMID 19078957, PMID 22307269, PMID 8825633, PMID 27108799, PMID 3095147, PMID 16710414, PMID 10833460, PMID 17974005

Pathway: Telmisartan Action Pathway (SMP0000164, PW000284)